dUMP (cpd00299) in ModelSEED biochemistry

formula C9H11N2O8P, charge -2, mass 307.0; SMILES O=c1ccn([C@H]2C[C@H](O)[C@@H](COP(=O)([O-])[O-])O2)c(=O)[nH]1; InChIKey JSRLJPSBLDHEIO-SHYZEUOFSA-L

Synonyms: 2'-Deoxyuridine 5'-phosphate; 2'-deoxy-5'-O-phosphonatouridine; 2'-deoxy-5'-uridylic acid; 2'-deoxyuridine 5'-phosphate; 2'-deoxyuridine 5-monophosphate; 2'-deoxyuridine-5'-phosphate; 2'-deoxyuridine-5-monophosphate; 2'-deoxyuridylic acid

KEGG C00365; MetaCyc DUMP; ChEBI 246422; BiGG dump

Formed in:
- H2O + H+ + dCMP => NH3 + dUMP (rxn01217, EC 3.5.4.12)
- ATP + Deoxyuridine <=> ADP + H+ + dUMP (rxn01518, EC 2.7.1.21)
- H2O + dUTP => PPi + H+ + dUMP (rxn01519, EC 3.6.1.19, 3.6.1.23)
- 2 H2O + dCTP => PPi + NH3 + dUMP (rxn05059, EC 3.5.4.30)
- dUMP [inside] <=> dUMP [outside] (rxn08375)
- H+ [outside] + dUMP [outside] <=> H+ [inside] + dUMP [inside] (rxn29865)
- dUTP => PPi + dUMP (rxn30663)
- Dihydrofolate + Thiamine phosphate => 5-10-Methylenetetrahydrofolate + dUMP (rxn31090)
- H2O + dUDP => Phosphate + H+ + dUMP (rxn36935, EC 3.6.1.6)
- 2 H2O + dUTP => 2 Phosphate + 2 H+ + dUMP (rxn42430)
Consumed in:
- ATP + dUMP <=> ADP + dUDP (rxn01517, EC 2.7.4.4, 2.7.4.9)
- 5-10-Methylenetetrahydrofolate + dUMP => dTMP + Dihydrofolate (rxn01520, EC 2.1.1.45)
- H2O + dUMP => Phosphate + Deoxyuridine (rxn01521, EC 3.1.3.5)
- 5-10-Methylenetetrahydrofolate + dUMP + FADH2 => FAD + Tetrahydrofolate + dTMP (rxn04464, EC 2.1.1.148)
- 5-10-Methylenetetrahydrofolate + dUMP + FMNH2 => FMN + Tetrahydrofolate + dTMP (rxn11007, EC 2.1.1.45)
- NADPH + H+ + 5-10-Methylenetetrahydrofolate + dUMP => NADP + Tetrahydrofolate + dTMP (rxn37797, EC 2.1.1.148)
- NADPH + H+ + dUMP + METHYLENE-THF-GLU-N <=> NADP + dTMP + THF-GLU-N (rxn47037, EC 2.1.1.148)
- dUMP + METHYLENE-THF-GLU-N <=> dTMP + DIHYDROFOLATE-GLU-N (rxn47426, EC 2.1.1.45)
- H2O + 5-10-Methylenetetrahydrofolate + dUMP <=> Tetrahydrofolate + 5-hydroxymethyl-dUMP (rxn52619)
- NADPH + Formaldehyde + H+ + dUMP => H2O + NADP + dTMP (rxn56498)